MNXR154804: Metabolism (Formation/Degradation) of AspMetAsp

Reaction: 2 L-aspartate + L-methionine = Aspartyl-Methionyl-Aspartate + 2 H2O
Mass and charge balanced.
Compounds:
- L-aspartate (MNXM1364497; chebi:29991), C4H6NO4, charge -1, SMILES [NH3+][C@@H](CC(=O)[O-])C(=O)[O-]
- L-methionine (MNXM738804; chebi:57844), C5H11NO2S, charge 0, SMILES CSCC[C@H]([NH3+])C(=O)[O-]
- Aspartyl-Methionyl-Aspartate (MNXM744655; biggM:aspmetasp), C13H19N3O8S, charge -2, SMILES CSCC[C@H](NC(=O)[C@H](N)CC(=O)[O-])C(=O)N[C@H](CC(=O)[O-])C(=O)O
- H2O (WATER; mnx:WATER), H2O, charge 0, SMILES [H]O[H]

The same reaction in each source database:
- BiGG ASPMETASPr (Metabolism (Formation/Degradation) of AspMetAsp): 2 L-Aspartate + L-Methionine = 2 H2O H2O + Aspartyl-Methionyl-Aspartate
- VMH ASPMETASPr: 2 Water + Aspartyl-Methionyl-Aspartate => 2 L-aspartate + L-methionine
